Reaction: S-adenosyl-L-homocysteine (MNXM1102167) [side 1] = S-adenosyl-L-homocysteine (MNXM1102167) [side 2]
Mass and charge balanced. Transport between compartments.
Compounds:
- S-adenosyl-L-homocysteine (MNXM1102167; chebi:57856), C14H20N6O5S, charge 0, SMILES NC1=NC=NC2=C1N=CN2[C@@H]1O[C@H](CSCC[C@H]([NH3+])C(=O)[O-])[C@@H](O)[C@H]1O

The same reaction in each source database:
- BiGG: S-Adenosyl-L-homocysteine [cytosol] = S-Adenosyl-L-homocysteine [chloroplast]
- BiGG: S-Adenosyl-L-homocysteine [cytosol] = S-Adenosyl-L-homocysteine [extracellular]
- BiGG: S-Adenosyl-L-homocysteine [Golgi] = S-Adenosyl-L-homocysteine [cytosol]
- BiGG: S-Adenosyl-L-homocysteine [mitochondrion] = S-Adenosyl-L-homocysteine [cytosol]
- BiGG: S-Adenosyl-L-homocysteine [nucleus] = S-Adenosyl-L-homocysteine [cytosol]
- BiGG: S-Adenosyl-L-homocysteine [endoplasmic reticulum] = S-Adenosyl-L-homocysteine [cytosol]
- BiGG: S-Adenosyl-L-homocysteine [model boundary] = S-Adenosyl-L-homocysteine [extracellular]
- BiGG: S-Adenosyl-L-homocysteine [model boundary] = S-Adenosyl-L-homocysteine [cytosol]
- ModelSEED: S-Adenosyl-homocysteine [inside] = S-Adenosyl-homocysteine [outside]
- VMH: S-Adenosyl-L-homocysteine [mitochondrion] => S-Adenosyl-L-homocysteine [cytosol]
- VMH: S-Adenosyl-L-homocysteine [extracellular] => S-Adenosyl-L-homocysteine [cytosol]
- VMH: S-Adenosyl-L-homocysteine [extracellular] => S-Adenosyl-L-homocysteine [periplasm]
- VMH: S-Adenosyl-L-homocysteine [cytosol] => S-Adenosyl-L-homocysteine [nucleus]
- VMH: S-Adenosyl-L-homocysteine [cytosol] => S-Adenosyl-L-homocysteine [endoplasmic reticulum]
- VMH: S-Adenosyl-L-homocysteine [cytosol] => S-Adenosyl-L-homocysteine [extracellular]
- VMH: S-Adenosyl-L-homocysteine [cytosol] => S-Adenosyl-L-homocysteine [periplasm]

Names: AHCYS transport; Transport of S-adenosyl-L-homocysteine; S-Adenosylhomocysteine transport, Golgi; S adenosyl L homocysteine reversible transport mitochondrial; S-Adenosylhomocysteine transport, nucleus; S-Adenosyl-L-homocysteine intracellular diffusion; Exchange of S-adenosyl-L-homocysteine; EX ahcys e; Transport of S-adenosyl-L-homocysteine, mitochondrial; S-Adenosylhomocysteine transport; S-adenosyl-L-homocysteine reversible transport; S-adenosyl-L-homocysteine transport; U150; R_AHCYStn; TR_met110_c_p; R_AHCYStg

Source identifiers: BiGG AHCYSt_c, BiGG AHCYSte, BiGG AHCYStg, BiGG AHCYStm, BiGG AHCYStn, BiGG AHCYStr, BiGG EX_ahcys_e, BiGG SK_ahcys_c, ModelSEED rxn09785, ModelSEED rxn09828, ModelSEED rxn32485, ModelSEED rxn34469, VMH AHCYStd, VMH AHCYSte, VMH AHCYStex, VMH AHCYStn, VMH AHCYStr, VMH AHCYSts, VMH AHCYStspp
MetaNetX MNXR190623
